Pathway figure: Oxidative stress and ER stress in inflammation in DKD
Paper: New Insights into the Mechanisms of Pyroptosis and Implications for Diabetic Kidney Disease. Jinwen Lin, et al. Int J Mol Sci. 2020 Oct;21(19):7057. PMC7583981, F2
Text mining of the figure suggests these Homo sapiens genes: NOX4, TXNIP, IL1B, NLRP3
Text mining of the figure suggests these Mus musculus genes: Nox4, pc, pk, Txnip, Apk, Nlrp3

Caption: Oxidative stress and ER stress in inflammation in DKD. In oxidative stress, HG activates the overproduction of AGE and PKC, mitochondria damage and NOX4, which promotes the generation of ROS to induce inflammation by the upregulation of TXNIP, p38MAPK signalling pathway and NF-κB signalling pathway. In ER stress, disruption of homeostasis between the ER and mitochondria and NADPH oxidase in ER activates NF-κB signalling pathway by ROS overproduction. In inflammation, pathways above activate NLRP3 inflammasome and caspase-1 and induce secretion of IL-18 and IL-1β. PKC, protein kinase C; AGE, advanced glycosylation end product; NOX4, NADPH oxidases 4; ROS, reactive oxygen species; XNIP, thioredoxin interacting protein; TRX, thioredoxin; NF-κB, nuclear transcription factor; MAPK, mitogen-activated protein kinase.
